Protein: rhp6
Species: Schizosaccharomyces pombe
Database: Gene Ontology annotations (PomBase)
Regulator gene: SPAC18B11.07c, ubiquitin-conjugating enzyme E2 2

Targets (2):
- brl1 (SPCC1919.15), histone H2B-K119 ubiquitin ligase complex (HULC) subunit, ubiquitin-protein ligase E3 Brl1: target of ubiquitin conjugating enzyme activity, mutant phenotype, PMID 17363370
- brl2 (SPCC970.10c), histone H2B-K119 ubiquitin ligase complex (HULC) subunit, ubiquitin-protein ligase E3 Brl2: target of ubiquitin conjugating enzyme activity, mutant phenotype, PMID 17363370
